Pathway: 1,4-dihydroxy-2-naphthoate biosynthesis
Organism: Prochlorococcus marinus subsp. pastoris (strain CCMP1986 / NIES-2087 / MED4)

Class: Quinol/quinone metabolism

Sub-pathway: 1,4-dihydroxy-2-naphthoate from chorismate
Step 2 of 7: 2-succinyl-5-enolpyruvyl-6-hydroxy-3-cyclohexene-1-carboxylate synthase, gene menD (PMM0607), UniProt Q7V277, EC 2.2.1.9
  isochorismate + 2-oxoglutarate + H(+) = 5-enolpyruvoyl-6-hydroxy-2-succinyl-cyclohex-3-ene-1-carboxylate + CO2 [RHEA:25593]
  Cofactors: Mg(2+), Mn(2+), thiamine diphosphate
  Function: Catalyzes the thiamine diphosphate-dependent decarboxylation of 2-oxoglutarate and the subsequent addition of the resulting succinic semialdehyde-thiamine pyrophosphate anion to isochorismate to yield 2-succinyl-5-enolpyruvyl-6-hydroxy-3-cyclohexene-1-carboxylate (SEPHCHC).
  Evidence for the pathway: by sequence model
Step 7 of 7: 1,4-dihydroxy-2-naphthoyl-CoA hydrolase, gene PMM0173, UniProt Q7V3A9, EC 3.1.2.28
  1,4-dihydroxy-2-naphthoyl-CoA + H2O = 1,4-dihydroxy-2-naphthoate + CoA + H(+) [RHEA:26309]
  Function: Catalyzes the hydrolysis of 1,4-dihydroxy-2-naphthoyl-CoA (DHNA-CoA) to 1,4-dihydroxy-2-naphthoate (DHNA), a reaction involved in phylloquinone (vitamin K1) biosynthesis.
  Evidence for the pathway: by sequence model
